Curated chemical-gene interactions, Comparative Toxicogenomics Database
Organism: Homo sapiens

The compound results in increased expression of mRNA:
- BIK, CBX4, CLU, JUND, MAP3K3, SPTAN1, SREBF1, STK17B (PMID 17064661)
- SLC5A5 (PMID 16954431)

The compound results in increased expression of protein:
- BIK (PMID 17064661)
- SLC5A5 (PMID 16954431)
- TNFRSF10B (PMID 16849582)

The compound affects the expression of mRNA:
- ABCG2 (PMID 16954373)

The compound affects the expression of protein:
- ABCG2 (PMID 16954373)

The compound results in increased expression of:
- GADD45B (PMID 18225533)

Interactions in context:
- [Decitabine co-treated with the compound] results in decreased expression of BCL2L1 mRNA (PMID 17064661)
- [Decitabine co-treated with the compound] results in increased expression of BIK mRNA (PMID 17064661)
- the compound promotes the reaction [Decitabine results in increased expression of BIK protein] (PMID 17064661)
- [Decitabine co-treated with the compound] results in increased expression of BMF mRNA (PMID 17064661)
- [Decitabine co-treated with the compound] results in decreased expression of CAV1 mRNA (PMID 17064661)
- [Decitabine co-treated with the compound] results in decreased expression of CCND1 mRNA (PMID 17064661)
- [Decitabine co-treated with the compound] results in increased expression of CLU mRNA (PMID 17064661)
- Azacitidine promotes the reaction [the compound results in increased expression of GADD45B] (PMID 18225533)
- [Decitabine co-treated with the compound] results in increased expression of JUND mRNA (PMID 17064661)
- [Decitabine co-treated with the compound] results in increased expression of MAP3K3 mRNA (PMID 17064661)
- [Decitabine co-treated with the compound] results in decreased expression of NRP1 mRNA (PMID 17064661)
- [Decitabine co-treated with the compound] results in decreased expression of RAD23B mRNA (PMID 17064661)
- [Decitabine co-treated with the compound] results in increased expression of SPTAN1 mRNA (PMID 17064661)
- [Decitabine co-treated with the compound] results in increased expression of SREBF1 mRNA (PMID 17064661)
- [Decitabine co-treated with the compound] results in increased expression of STK17B mRNA (PMID 17064661)
- [Decitabine co-treated with the compound] results in decreased expression of TIA1 mRNA (PMID 17064661)
- [Decitabine co-treated with the compound] results in decreased expression of TIAL1 mRNA (PMID 17064661)
- [Decitabine co-treated with the compound] results in decreased expression of ZFP36L1 mRNA (PMID 17064661)

Effects on cell and tissue processes:
- [the compound co-treated with Bortezomib] results in increased apoptotic process, in Kidney, Cell Line, Tumor (PMID 16849582)
- the compound results in increased apoptotic process, in Blood, Cell Line, Tumor (PMID 16849582)
- the compound results in increased apoptotic process, in Killer Cells, Natural (PMID 16849582)
- [Decitabine co-treated with the compound] results in decreased cell population proliferation, in Lung, Tumor Cells, Cultured (PMID 18560576)
- [the compound co-treated with Bortezomib] results in decreased cell population proliferation, in Kidney, Cell Line, Tumor (PMID 16849582)
- [the compound co-treated with Bortezomib] results in decreased cell population proliferation, in Killer Cells, Natural (PMID 16849582)
- [the compound co-treated with Cytarabine] results in decreased cell population proliferation, in Lung, Tumor Cells, Cultured (PMID 18560576)
- the compound results in increased negative regulation of viral transcription, in Hep G2 Cells (PMID 24521644)
- the compound results in decreased viral DNA genome replication, in Hep G2 Cells (PMID 24521644)

Compound: Depsipeptides (MeSH D047630)
